glucosamine-1-phosphate N-acetyltransferase
EC 2.3.1.157
Class: Transferases > Acyltransferases > Transferring groups other than aminoacyl groups
Systematic name: acetyl-CoA:alpha-D-glucosamine-1-phosphate N-acetyltransferase

Reaction:
- acetyl-CoA + alpha-D-glucosamine 1-phosphate = CoA + N-acetyl-alpha-D-glucosamine 1-phosphate

Reactions in KEGG:
- Acetyl-CoA + alpha-D-Glucosamine 1-phosphate <=> CoA + N-Acetyl-alpha-D-glucosamine 1-phosphate (R05332)

Substrates:
- acetyl-CoA; alpha-D-glucosamine 1-phosphate

Products:
- CoA; N-acetyl-alpha-D-glucosamine 1-phosphate

Pathways:
- Amino sugar and nucleotide sugar metabolism (map00520)
- Metabolic pathways (map01100)

Comment:
- The enzyme from several bacteria (e.g., Escherichia coli, Bacillus subtilis and Haemophilus influenzae) has been shown to be bifunctional and also to possess the activity of EC 2.7.7.23, UDP-N-acetylglucosamine diphosphorylase.

Orthologs:
- bifunctional UDP-N-acetylglucosamine pyrophosphorylase / glucosamine-1-phosphate N-acetyltransferase (glmU, K04042): E. coli glmU
- glucosamine-1-phosphate N-acetyltransferase (glmU, K28192)
- UDP-N-acetylglucosamine diphosphorylase / glucose-1-phosphate thymidylyltransferase / UDP-N-acetylgalactosamine diphosphorylase / glucosamine-1-phosphate N-acetyltransferase / galactosamine-1-phosphate N-acetyltransferase (K23144)

History:
- EC 2.3.1.157 created 2001

References:
- Mengin-Lecreulx D and van Heijenoort J. Copurification of glucosamine-1-phosphate acetyltransferase and N-acetylglucosamine-1-phosphate uridyltransferase activities of Escherichia coli: characterization of the glmU gene product as a bifunctional enzyme catalyzing two subsequent steps in the pathway for UDP-N-acetylglucosamine synthesis. J Bacteriol 176:5788-95 (1994) PMID:8083170
- Gehring AM et al. Acetyltransfer precedes uridylyltransfer in the formation of UDP-N-acetylglucosamine in separable active sites of the bifunctional GlmU protein of Escherichia coli. Biochemistry 35:579-85 (1996) PMID:8555230
- Olsen LR and Roderick SL. Structure of the Escherichia coli GlmU pyrophosphorylase and acetyltransferase active sites. Biochemistry 40:1913-21 (2001) PMID:11329257
